Pathway figure: Community-level signatures of ecological succession in natural bacterial communities
Paper: Community-level signatures of ecological succession in natural bacterial communities. Alberto Pascual-García, et al. Nat Commun. 2020;11:2386. PMC7220908, F5

Caption: Pathways from the KEGG database that were most relevant for describing the classes are shown. We ranked the mean proportion of genes in each pathway (see Supplementary Results ), indicated by the size of the circles (Fig. ). Only classes with significant pairwise post hoc comparisons are shown. P. putida (grey) and Serratia (blue) classes appear to dominate orthogonal pathways. We therefore indicated how the pathways were influenced by the dominant community (indicated by the arrow colour). The link between the TCA cycle and amino-acid synthesis (black arrow) is unclear. We further illustrate the substrates and hypothetical environmental conditions expected for Serratia (rain/cold) and P. putida (dry/hot) communities. We suggest the other communities are intermediates between these two classes. The Paenibacillus class, with a large number of sporulation and germination genes, may reflect conditions of very low nutrient availability.
